erastin
Rattus norvegicus, Comparative Toxicogenomics Database, MeSH C477224

Erastin results in increased expression of protein:
- Atg5, Fth1, Gclc, Gclm, Nfe2l2, Slc11a2, Tf, Tfrc (PMID 32937103)
- Ptgs2 (PMID 37230155)

Erastin results in decreased expression of protein:
- Fancd2, Gpx4, Ncoa4, Slc40a1 (PMID 32937103)
- Ptgs2 (PMID 37230155)

Erastin results in increased expression of mRNA:
- Ptgs2, Slc7a11 (PMID 32937103)
- Tf (PMID 37230155)

Erastin results in increased degradation of protein:
- Vdac2, Vdac3 (PMID 32937103)

Erastin results in decreased phosphorylation of protein:
- Hspb1 (PMID 32937103)

Erastin results in increased expression of protein modified form:
- Map1lc3b (PMID 32937103)

Interactions in context:
- 3-methyladenine promotes the reaction [erastin results in increased expression of FTH1 protein] (PMID 32937103)
- Chloroquine promotes the reaction [erastin results in increased expression of FTH1 protein] (PMID 32937103)
- Deferiprone inhibits the reaction [erastin results in increased expression of FTH1 protein] (PMID 32937103)
- NFE2L2 protein promotes the reaction [erastin results in increased expression of FTH1 protein] (PMID 32937103)
- NFE2L2 protein promotes the reaction [erastin results in increased expression of GCLC protein] (PMID 32937103)
- NFE2L2 protein promotes the reaction [erastin results in increased expression of GCLM protein] (PMID 32937103)
- 3-methyladenine inhibits the reaction [erastin results in increased expression of MAP1LC3B protein modified form] (PMID 32937103)
- Chloroquine promotes the reaction [erastin results in increased expression of MAP1LC3B protein modified form] (PMID 32937103)
- 3-methyladenine inhibits the reaction [erastin results in decreased expression of NCOA4 protein] (PMID 32937103)
- Chloroquine inhibits the reaction [erastin results in decreased expression of NCOA4 protein] (PMID 32937103)
- NFE2L2 protein promotes the reaction [erastin results in increased expression of SLC7A11 mRNA] (PMID 32937103)
- Quercetin inhibits the reaction [erastin results in increased expression of PTGS2 protein] (PMID 37230155)
- Quercetin promotes the reaction [erastin results in decreased expression of PTGS2 protein] (PMID 37230155)
- Quercetin inhibits the reaction [erastin results in increased expression of TF mRNA] (PMID 37230155)
- Quercetin inhibits the reaction [erastin results in increased expression of TF protein] (PMID 37230155)

Effects on cell and tissue processes:
- erastin results in decreased cell redox homeostasis, in Oligodendrocyte Precursor Cells (PMID 37230155)
- ID2 protein inhibits the reaction [Quercetin inhibits the reaction [erastin results in decreased cell redox homeostasis]], in Oligodendrocyte Precursor Cells (PMID 37230155)
- Quercetin inhibits the reaction [erastin results in decreased cell redox homeostasis], in Oligodendrocyte Precursor Cells (PMID 37230155)
- TF protein inhibits the reaction [Quercetin inhibits the reaction [erastin results in decreased cell redox homeostasis]], in Oligodendrocyte Precursor Cells (PMID 37230155)
- erastin results in decreased cellular iron ion homeostasis, in PC12 Cells (PMID 32937103)
- erastin promotes the reaction [Cadmium results in decreased cellular metabolic process], in Kidney Tubules, Proximal, Cells, Cultured (PMID 38255838)
- erastin promotes the reaction [Cadmium results in decreased cellular metabolic process], in Kidney, Cell Line, Transformed (PMID 38255838)
- erastin results in decreased cellular metabolic process, in PC12 Cells (PMID 33737050)
- ferrostatin-1 inhibits the reaction [erastin results in decreased cellular metabolic process], in PC12 Cells (PMID 33737050)
- Deferiprone inhibits the reaction [erastin results in increased ferroptosis], in PC12 Cells (PMID 32937103)
- erastin results in increased ferroptosis, in PC12 Cells (PMID 32937103)
- sulforaphane inhibits the reaction [erastin results in increased ferroptosis], in PC12 Cells (PMID 32937103)
- Buthionine Sulfoximine promotes the reaction [erastin results in increased glutathione metabolic process], in PC12 Cells (PMID 32937103)
- Buthionine Sulfoximine promotes the reaction [[erastin results in increased glutathione metabolic process] which results in decreased abundance of Glutathione], in PC12 Cells (PMID 32937103)
- erastin promotes the reaction [[[Isoniazid co-treated with Rifampin co-treated with Pyrazinamide co-treated with Ethambutol] affects glutathione metabolic process] which results in decreased abundance of Glutathione], in Hepatocytes, Cell Line (PMID 36878459)
- erastin results in increased glutathione metabolic process, in PC12 Cells (PMID 32937103)
- [erastin results in increased glutathione metabolic process] which results in decreased abundance of Glutathione, in PC12 Cells (PMID 32937103)
- NFE2L2 protein inhibits the reaction [erastin results in increased glutathione metabolic process], in PC12 Cells (PMID 32937103)
- NFE2L2 protein inhibits the reaction [[erastin results in increased glutathione metabolic process] which results in decreased abundance of Glutathione], in PC12 Cells (PMID 32937103)
- [erastin results in increased positive regulation of autophagy] which results in increased intracellular sequestering of iron ion, in PC12 Cells (PMID 32937103)
- erastin results in increased iron import into cell, in Oligodendrocyte Precursor Cells (PMID 37230155)
- ID2 protein inhibits the reaction [Quercetin inhibits the reaction [erastin results in increased iron import into cell]], in Oligodendrocyte Precursor Cells (PMID 37230155)
- Quercetin inhibits the reaction [erastin results in increased iron import into cell], in Oligodendrocyte Precursor Cells (PMID 37230155)
- TF protein inhibits the reaction [Quercetin inhibits the reaction [erastin results in increased iron import into cell]], in Oligodendrocyte Precursor Cells (PMID 37230155)
- erastin promotes the reaction [[[Isoniazid co-treated with Rifampin co-treated with Pyrazinamide co-treated with Ethambutol] results in increased lipid oxidation] which results in increased abundance of Malondialdehyde], in Hepatocytes, Cell Line (PMID 36878459)
- erastin results in increased lipid oxidation, in PC12 Cells (PMID 32937103)
- [erastin results in increased lipid oxidation] which results in increased abundance of Lipid Peroxides, in PC12 Cells (PMID 32937103)
- NFE2L2 protein inhibits the reaction [erastin results in increased lipid oxidation], in PC12 Cells (PMID 32937103)
- NFE2L2 protein inhibits the reaction [[erastin results in increased lipid oxidation] which results in increased abundance of Lipid Peroxides], in PC12 Cells (PMID 32937103)
- Buthionine Sulfoximine promotes the reaction [erastin results in increased negative regulation of cell population proliferation], in PC12 Cells (PMID 32937103)
- erastin results in increased negative regulation of cell population proliferation, in PC12 Cells (PMID 32937103)
- ferrostatin-1 inhibits the reaction [erastin results in increased negative regulation of cell population proliferation], in PC12 Cells (PMID 32937103)
- FTH1 protein inhibits the reaction [erastin results in increased negative regulation of cell population proliferation], in PC12 Cells (PMID 32937103)
- NFE2L2 protein inhibits the reaction [erastin results in increased negative regulation of cell population proliferation], in PC12 Cells (PMID 32937103)
- erastin results in increased negative regulation of glutathione peroxidase activity, in PC12 Cells (PMID 32937103)
- NFE2L2 protein inhibits the reaction [erastin results in increased negative regulation of glutathione peroxidase activity], in PC12 Cells (PMID 32937103)
- erastin results in increased negative regulation of iron export across plasma membrane, in PC12 Cells (PMID 32937103)
- erastin results in increased negative regulation of mitochondrion organization, in PC12 Cells (PMID 32937103)
- erastin results in increased negative regulation of myelination, in Oligodendrocyte Precursor Cells (PMID 37230155)
- Quercetin inhibits the reaction [erastin results in increased negative regulation of myelination], in Oligodendrocyte Precursor Cells (PMID 37230155)
- TF protein inhibits the reaction [Quercetin inhibits the reaction [erastin results in increased negative regulation of myelination]], in Oligodendrocyte Precursor Cells (PMID 37230155)
- erastin results in increased positive regulation of autophagy, in PC12 Cells (PMID 32937103)
- erastin results in increased positive regulation of ferroptosis, in Oligodendrocyte Precursor Cells (PMID 37230155)
- ID2 protein inhibits the reaction [Quercetin inhibits the reaction [erastin results in increased positive regulation of ferroptosis]], in Oligodendrocyte Precursor Cells (PMID 37230155)
- Quercetin inhibits the reaction [erastin results in increased positive regulation of ferroptosis], in Oligodendrocyte Precursor Cells (PMID 37230155)
- TF protein inhibits the reaction [Quercetin inhibits the reaction [erastin results in increased positive regulation of ferroptosis]], in Oligodendrocyte Precursor Cells (PMID 37230155)
- erastin results in increased positive regulation of iron ion import across plasma membrane, in PC12 Cells (PMID 32937103)
- erastin results in increased positive regulation of reactive oxygen species biosynthetic process, in PC12 Cells (PMID 32937103)
- erastin results in increased positive regulation of reactive oxygen species biosynthetic process, in Oligodendrocyte Precursor Cells (PMID 37230155)
- ID2 protein inhibits the reaction [Quercetin inhibits the reaction [erastin results in increased positive regulation of reactive oxygen species biosynthetic process]], in Oligodendrocyte Precursor Cells (PMID 37230155)
- NFE2L2 protein inhibits the reaction [erastin results in increased positive regulation of reactive oxygen species biosynthetic process], in PC12 Cells (PMID 32937103)
- Quercetin inhibits the reaction [erastin results in increased positive regulation of reactive oxygen species biosynthetic process], in Oligodendrocyte Precursor Cells (PMID 37230155)
- TF protein inhibits the reaction [Quercetin inhibits the reaction [erastin results in increased positive regulation of reactive oxygen species biosynthetic process]], in Oligodendrocyte Precursor Cells (PMID 37230155)
- erastin promotes the reaction [[[Isoniazid co-treated with Rifampin co-treated with Pyrazinamide co-treated with Ethambutol] affects reactive oxygen species metabolic process] which results in increased abundance of Reactive Oxygen Species], in Hepatocytes, Cell Line, Intracellular Space (PMID 36878459)
- erastin promotes the reaction [[Isoniazid co-treated with Rifampin co-treated with Pyrazinamide co-treated with Ethambutol] affects regulation of mitochondrial membrane potential], in Hepatocytes, Cell Line, Mitochondria (PMID 36878459)
- erastin promotes the reaction [[Isoniazid co-treated with Rifampin co-treated with Pyrazinamide co-treated with Ethambutol] results in decreased superoxide dismutase activity], in Hepatocytes, Cell Line (PMID 36878459)
